Increase, Incomplete ecdysis leads to Increase, developmental abnormalities
Key event relationship 2759, AOP-Wiki
Upstream event: Increase, Incomplete ecdysis
Downstream event: Increase, developmental abnormalities

Part of:
- Knickkopf leading to mortality (AOP 467)